Reaction: an 11beta-hydroxysteroid (MNXM10699) + Oxidized-ferredoxins (MNXM588581) + H2O (WATER) = Reduced-ferredoxins (MNXM681091) + O2 (MNXM735438) + a steroid (MNXM739430)
Not balanced or not checked.
Compounds:
- an 11beta-hydroxysteroid (MNXM10699; chebi:35346), C19H31O*, charge 0, SMILES [*]C1CCC2C3CCC4CCCCC4(C)C3[C@@H](O)CC12C
- Oxidized-ferredoxins (MNXM588581; seedM:cpd27757), Fe2S2*8, charge 6, SMILES [*][*][Fe+3]1([*][*])S[Fe+3]([*][*])([*][*])S1
- H2O (WATER; mnx:WATER), H2O, charge 0, SMILES [H]O[H]
- Reduced-ferredoxins (MNXM681091; seedM:cpd28082), Fe2S2*8, charge 5, SMILES [*][*][Fe+2]1([*][*])S[Fe+3]([*][*])([*][*])S1
- O2 (MNXM735438; chebi:15379), O2, charge 0, SMILES O=O
- a steroid (MNXM739430; chebi:35341), C19H31*, charge 0, SMILES [*]C1CCC2C3CCC4CCCCC4(C)C3CCC12C

The same reaction in each source database:
- ModelSEED: O2 + 2 H+ + Reduced-ferredoxins + Steroids = H2O + 11-Beta-Hydroxysteroids1 + Oxidized-ferredoxins

Names: steroid 11beta/18-hydroxylase; -mono-; STEROID-11-BETA-MONOOXYGENASE-RXN.c; oxygenase, steroid 11beta; steroid 11beta-hydroxylase; steroid 11beta-monooxygenase; steroid,reduced-adrenal-ferredoxin:oxygen oxidoreductase (11beta-hydroxylating)
EC numbers: 1.14.15.4 (steroid 11beta-monooxygenase)
Source identifiers: ModelSEED rxn27214
MetaNetX MNXR177994
